AGAP2, ArfGAP with GTPase domain, ankyrin repeat and PH domain 2 (Macaca mulatta)
============================================================

Lipid-related gene in the LIPID MAPS Proteome Database (LMP013741). Gene ID 715504. UniProt I2CTW2.

Synonyms: CENTG1;
Alternate names: arf-GAP with GTPase, ANK repeat and PH domain-containing protein 2; centaurin, gamma 1; arf-GAP with GTPase, ANK repeat and PH domain-containing protein 2 isoform PIKE-L; arf-GAP with GTPase, ANK repeat and PH domain-containing protein 2 isoform PIKE-S;
Map Location: chromosome:11
Similarity: Contains 1 PH domain.
Similarity: Contains 2 ANK repeats.
Similarity: Contains Arf-GAP domain.
KEGG pathways: Endocytosis; FoxO signaling pathway
GO function: ARF GTPase activator activity (IEA); GTP binding (IEA); zinc ion binding (IEA)
GO process: mammary gland alveolus development (IEA); negative regulation of apoptotic process (IEA); positive regulation of JAK-STAT cascade (IEA); positive regulation of mammary gland epithelial cell proliferation (IEA); positive regulation of transcription from RNA polymerase II promoter (IEA); regulation of ARF GTPase activity (IEA); small GTPase mediated signal transduction (IEA)
GO component: mitochondrion (IEA); nucleolus (IEA)
Domains: Ankyrin repeat; Ankyrin repeat-containing domain; Arf GTPase activating protein; Mitochondrial Rho-like; P-loop containing nucleoside triphosphate hydrolase; Pleckstrin homology domain; Pleckstrin homology-like domain